Bemnifosbuvir (USAN)
KEGG drug D12255

[Properties]
  Formula: C24H33FN7O7P
  Exact mass: 581.2163
  Mol weight: 581.53

[Efficacy]
  Antiviral

[Targets]
  SARS coronavirus replicase
  HCV NS5B polymerase

[Pathways of the targets]
  Viral genome structure (ko03230)
  Viral replication (ko03240)
  Hepatitis C (ko05160)
  Coronavirus disease (ko05171)

[Class]
  Antiviral
  DG03198  Anti-HCV agent
  DG02000  HCV NS5B polymerase inhibitor
  DG03174  Anti-SARS-CoV-2 agent

[Classification]
  Drug groups > Antiviral > DG03198  Anti-HCV agent > DG02000  HCV NS5B polymerase inhibitor > DG03210  Bemnifosbuvir
  Drug groups > Antiviral > DG03174  Anti-SARS-CoV-2 agent > DG03210  Bemnifosbuvir
  Antimicrobials > Antivirals > Genome replication inhibitor > HCV NS5A/NS5B inhibitor

[Comment]
  Treatment of COVID-19
  Chemical structure group: DG03210

[Cross-references]
  CAS: 1998705-64-8
  PubChem: 497620668
